# Branched-chain-amino-acid aminotransferase 5, chloroplastic (BCAT5, UniProt Q9FYA6)

Organism: Arabidopsis thaliana
EC: 2.6.1.42

## Reactions catalysed
L-Leucine + Oxoglutaric acid => Ketoleucine + L-Glutamic acid
L-Valine + Oxoglutaric acid => L-Glutamic acid + α-Ketoisovaleric acid

## Function
Converts 2-oxo acids to branched-chain amino acids. Acts on leucine, isoleucine and valine